# histamine
Type: small molecule
Organism: Homo sapiens
Identifier: CHEBI:18295

Targets:
histamine (small molecule) up-regulates the activity of HRH1 by chemical activation. PMID 31160049, PMID 7925364
histamine (small molecule) up-regulates the activity of HRH2 by chemical activation. PMID 31160049
histamine (small molecule) up-regulates the activity of HRH3 by chemical activation. PMID 31160049
histamine (small molecule) up-regulates the activity of HRH4 by chemical activation. PMID 31160049